Possible Homo sapiens genes, matched automatically to the figure's text: REST, CX3CR1, PTMS

Caption: CX3CR1/ Fractalkine signalling—different roles in Microglia: In Alzheimer’s disease, chronic neuroinflammation increases the pro-inflammatory stimuli such as LPS, TNF-α and IL-6 in the CNS. Microglial cells, which are maintained at the resting stage under normal conditions, are activated by these pro-inflammatory stimuli by interacting through several surface receptors. Upon pro-inflammatory activation, microglia release excess of pro-inflammatory cytokines in the environment to activate more microglial cells to target the site of inflammation. Pro-inflammatory cytokine, IL-1β secreted from inflammatory microglia activates the TLR4 signalling pathway of neuronal cells and is involved in hyperphosphorylation of Tau protein by activating p38 MAP kinases. Fractalkine (CX3CL1), constitutively expressed neuronal protein, is either present as soluble or membrane-bound maintains the microglia in a quiescent stage. The pro-inflammatory TNF-α secretion by the microglial cells activates TNF receptors of neuronal cells and promotes the expression of fractalkine. Fractalkine interacts with CX3CR1 and activates Gi protein-mediated signalling pathway that activates nuclear transcription factors, NFκB and NRF2. CX3CR1/CX3CL1 activation also inhibits pro-inflammatory cytokine synthesis and microglial activation. In AD conditions, misfolded Tau aggregated to form oligomers and filaments that spread across the CNS. Also, the extracellular Tau interacts with CX3CR1 for its internalization
Paper: Interaction of Tau with the chemokine receptor, CX3CR1 and its effect on microglial activation, migration and proliferation. Hariharakrishnan Chidambaram, et al. Cell Biosci. 2020;10:109. PMC7493323, F1
Pathway figure: CX3CR1/ Fractalkine signalling—different roles in Microglia: In Alzheimer’s disease, chronic neuroinflammation increases the pro-inflammatory stimuli such as LPS, TNFA and IL-6 in the CNS
